# enolase-phosphatase E-1 (masA, PA1685)

Organism: Pseudomonas aeruginosa PAO1
Location: Unknown
General function: L-methionine biosynthetic process from methylthioadenosine
Specific function: magnesium ion binding, acireductone synthase activity